Curated chemical-gene interactions, Comparative Toxicogenomics Database (part 99 of 110)
Organism: Homo sapiens

- [NOG protein co-treated with Valproic Acid co-treated with the compound co-treated with 4-(5-benzo(1,3)dioxol-5-yl-4-pyridin-2-yl-1H-imidazol-2-yl)benzamide] results in decreased expression of SYT17 mRNA (PMID 27188386)
- [NOG protein co-treated with Valproic Acid co-treated with the compound co-treated with 4-(5-benzo(1,3)dioxol-5-yl-4-pyridin-2-yl-1H-imidazol-2-yl)benzamide] results in decreased expression of SYTL2 mRNA (PMID 27188386)
- [NOG protein co-treated with Valproic Acid co-treated with the compound co-treated with 4-(5-benzo(1,3)dioxol-5-yl-4-pyridin-2-yl-1H-imidazol-2-yl)benzamide] results in decreased expression of TAB2 mRNA (PMID 27188386)
- [NOG protein co-treated with Valproic Acid co-treated with the compound co-treated with 4-(5-benzo(1,3)dioxol-5-yl-4-pyridin-2-yl-1H-imidazol-2-yl)benzamide] results in decreased expression of TAF1B mRNA (PMID 27188386)
- [NOG protein co-treated with Valproic Acid co-treated with the compound co-treated with 4-(5-benzo(1,3)dioxol-5-yl-4-pyridin-2-yl-1H-imidazol-2-yl)benzamide] results in decreased expression of TAF8 mRNA (PMID 27188386)
- [NOG protein co-treated with Valproic Acid co-treated with the compound co-treated with 4-(5-benzo(1,3)dioxol-5-yl-4-pyridin-2-yl-1H-imidazol-2-yl)benzamide] results in decreased expression of TAGLN3 mRNA (PMID 27188386)
- [NOG protein co-treated with Valproic Acid co-treated with the compound co-treated with 4-(5-benzo(1,3)dioxol-5-yl-4-pyridin-2-yl-1H-imidazol-2-yl)benzamide] results in decreased expression of TAL2 mRNA (PMID 27188386)
- [NOG protein co-treated with Valproic Acid co-treated with the compound co-treated with 4-(5-benzo(1,3)dioxol-5-yl-4-pyridin-2-yl-1H-imidazol-2-yl)benzamide] results in decreased expression of TAPT1 mRNA (PMID 27188386)
- [NOG protein co-treated with Valproic Acid co-treated with the compound co-treated with 4-(5-benzo(1,3)dioxol-5-yl-4-pyridin-2-yl-1H-imidazol-2-yl)benzamide] results in decreased expression of TASOR mRNA (PMID 27188386)
- [NOG protein co-treated with Valproic Acid co-treated with the compound co-treated with 4-(5-benzo(1,3)dioxol-5-yl-4-pyridin-2-yl-1H-imidazol-2-yl)benzamide] results in decreased expression of TBC1D15 mRNA (PMID 27188386)
- [NOG protein co-treated with Valproic Acid co-treated with the compound co-treated with 4-(5-benzo(1,3)dioxol-5-yl-4-pyridin-2-yl-1H-imidazol-2-yl)benzamide] results in decreased expression of TBC1D24 mRNA (PMID 27188386)
- [NOG protein co-treated with Valproic Acid co-treated with the compound co-treated with 4-(5-benzo(1,3)dioxol-5-yl-4-pyridin-2-yl-1H-imidazol-2-yl)benzamide] results in decreased expression of TBC1D30 mRNA (PMID 27188386)
- [NOG protein co-treated with Valproic Acid co-treated with the compound co-treated with 4-(5-benzo(1,3)dioxol-5-yl-4-pyridin-2-yl-1H-imidazol-2-yl)benzamide] results in decreased expression of TBL1XR1 mRNA (PMID 27188386)
- [NOG protein co-treated with Valproic Acid co-treated with the compound co-treated with 4-(5-benzo(1,3)dioxol-5-yl-4-pyridin-2-yl-1H-imidazol-2-yl)benzamide] results in decreased expression of TCF3 mRNA (PMID 27188386)
- [NOG protein co-treated with Valproic Acid co-treated with the compound co-treated with 4-(5-benzo(1,3)dioxol-5-yl-4-pyridin-2-yl-1H-imidazol-2-yl)benzamide] results in decreased expression of TCIM mRNA (PMID 27188386)
- [NOG protein co-treated with Valproic Acid co-treated with the compound co-treated with 4-(5-benzo(1,3)dioxol-5-yl-4-pyridin-2-yl-1H-imidazol-2-yl)benzamide] results in decreased expression of TDP1 mRNA (PMID 27188386)
- [NOG protein co-treated with Valproic Acid co-treated with the compound co-treated with 4-(5-benzo(1,3)dioxol-5-yl-4-pyridin-2-yl-1H-imidazol-2-yl)benzamide] results in decreased expression of TDRD3 mRNA (PMID 27188386)
- [NOG protein co-treated with Valproic Acid co-treated with the compound co-treated with 4-(5-benzo(1,3)dioxol-5-yl-4-pyridin-2-yl-1H-imidazol-2-yl)benzamide] results in decreased expression of TDRKH mRNA (PMID 27188386)
- [NOG protein co-treated with Valproic Acid co-treated with the compound co-treated with 4-(5-benzo(1,3)dioxol-5-yl-4-pyridin-2-yl-1H-imidazol-2-yl)benzamide] results in decreased expression of TEAD2 mRNA (PMID 27188386)
- [NOG protein co-treated with Valproic Acid co-treated with the compound co-treated with 4-(5-benzo(1,3)dioxol-5-yl-4-pyridin-2-yl-1H-imidazol-2-yl)benzamide] results in decreased expression of TEF mRNA (PMID 27188386)
- [NOG protein co-treated with Valproic Acid co-treated with the compound co-treated with 4-(5-benzo(1,3)dioxol-5-yl-4-pyridin-2-yl-1H-imidazol-2-yl)benzamide] results in decreased expression of TESMIN mRNA (PMID 27188386)
- [NOG protein co-treated with Valproic Acid co-treated with the compound co-treated with 4-(5-benzo(1,3)dioxol-5-yl-4-pyridin-2-yl-1H-imidazol-2-yl)benzamide] results in decreased expression of TFPI mRNA (PMID 27188386)
- [NOG protein co-treated with Valproic Acid co-treated with the compound co-treated with 4-(5-benzo(1,3)dioxol-5-yl-4-pyridin-2-yl-1H-imidazol-2-yl)benzamide] results in decreased expression of TGIF1 mRNA (PMID 27188386)
- [NOG protein co-treated with Valproic Acid co-treated with the compound co-treated with 4-(5-benzo(1,3)dioxol-5-yl-4-pyridin-2-yl-1H-imidazol-2-yl)benzamide] results in decreased expression of THAP2 mRNA (PMID 27188386)
- [NOG protein co-treated with Valproic Acid co-treated with the compound co-treated with 4-(5-benzo(1,3)dioxol-5-yl-4-pyridin-2-yl-1H-imidazol-2-yl)benzamide] results in decreased expression of THAP9 mRNA (PMID 27188386)
- [NOG protein co-treated with Valproic Acid co-treated with the compound co-treated with 4-(5-benzo(1,3)dioxol-5-yl-4-pyridin-2-yl-1H-imidazol-2-yl)benzamide] results in decreased expression of THNSL1 mRNA (PMID 27188386)
- [NOG protein co-treated with Valproic Acid co-treated with the compound co-treated with 4-(5-benzo(1,3)dioxol-5-yl-4-pyridin-2-yl-1H-imidazol-2-yl)benzamide] results in decreased expression of THUMPD3-AS1 mRNA (PMID 27188386)
- [NOG protein co-treated with Valproic Acid co-treated with the compound co-treated with 4-(5-benzo(1,3)dioxol-5-yl-4-pyridin-2-yl-1H-imidazol-2-yl)benzamide] results in decreased expression of TIA1 mRNA (PMID 27188386)
- [NOG protein co-treated with Valproic Acid co-treated with the compound co-treated with 4-(5-benzo(1,3)dioxol-5-yl-4-pyridin-2-yl-1H-imidazol-2-yl)benzamide] results in decreased expression of TIGD1 mRNA (PMID 27188386)
- [NOG protein co-treated with Valproic Acid co-treated with the compound co-treated with 4-(5-benzo(1,3)dioxol-5-yl-4-pyridin-2-yl-1H-imidazol-2-yl)benzamide] results in decreased expression of TIGD4 mRNA (PMID 27188386)
- [NOG protein co-treated with Valproic Acid co-treated with the compound co-treated with 4-(5-benzo(1,3)dioxol-5-yl-4-pyridin-2-yl-1H-imidazol-2-yl)benzamide] results in decreased expression of TIMELESS mRNA (PMID 27188386)
- [NOG protein co-treated with Valproic Acid co-treated with the compound co-treated with 4-(5-benzo(1,3)dioxol-5-yl-4-pyridin-2-yl-1H-imidazol-2-yl)benzamide] results in decreased expression of TK2 mRNA (PMID 27188386)
- [NOG protein co-treated with Valproic Acid co-treated with the compound co-treated with 4-(5-benzo(1,3)dioxol-5-yl-4-pyridin-2-yl-1H-imidazol-2-yl)benzamide] results in decreased expression of TKFC mRNA (PMID 27188386)
- [NOG protein co-treated with Valproic Acid co-treated with the compound co-treated with 4-(5-benzo(1,3)dioxol-5-yl-4-pyridin-2-yl-1H-imidazol-2-yl)benzamide] results in decreased expression of TLCD5 mRNA (PMID 27188386)
- [NOG protein co-treated with Valproic Acid co-treated with the compound co-treated with 4-(5-benzo(1,3)dioxol-5-yl-4-pyridin-2-yl-1H-imidazol-2-yl)benzamide] results in decreased expression of TLE4 mRNA (PMID 27188386)
- [NOG protein co-treated with Valproic Acid co-treated with the compound co-treated with 4-(5-benzo(1,3)dioxol-5-yl-4-pyridin-2-yl-1H-imidazol-2-yl)benzamide] results in decreased expression of TLE5 mRNA (PMID 27188386)
- [NOG protein co-treated with Valproic Acid co-treated with the compound co-treated with 4-(5-benzo(1,3)dioxol-5-yl-4-pyridin-2-yl-1H-imidazol-2-yl)benzamide] results in decreased expression of TLK1 mRNA (PMID 27188386)
- [NOG protein co-treated with Valproic Acid co-treated with the compound co-treated with 4-(5-benzo(1,3)dioxol-5-yl-4-pyridin-2-yl-1H-imidazol-2-yl)benzamide] results in decreased expression of TLK2 mRNA (PMID 27188386)
- [NOG protein co-treated with Valproic Acid co-treated with the compound co-treated with 4-(5-benzo(1,3)dioxol-5-yl-4-pyridin-2-yl-1H-imidazol-2-yl)benzamide] results in decreased expression of TM6SF1 mRNA (PMID 27188386)
- [NOG protein co-treated with Valproic Acid co-treated with the compound co-treated with 4-(5-benzo(1,3)dioxol-5-yl-4-pyridin-2-yl-1H-imidazol-2-yl)benzamide] results in decreased expression of TM7SF2 mRNA (PMID 27188386)
- [NOG protein co-treated with Valproic Acid co-treated with the compound co-treated with 4-(5-benzo(1,3)dioxol-5-yl-4-pyridin-2-yl-1H-imidazol-2-yl)benzamide] results in decreased expression of TM9SF3 mRNA (PMID 27188386)
- [NOG protein co-treated with Valproic Acid co-treated with the compound co-treated with 4-(5-benzo(1,3)dioxol-5-yl-4-pyridin-2-yl-1H-imidazol-2-yl)benzamide] results in decreased expression of TMCC1 mRNA (PMID 27188386)
- [NOG protein co-treated with Valproic Acid co-treated with the compound co-treated with 4-(5-benzo(1,3)dioxol-5-yl-4-pyridin-2-yl-1H-imidazol-2-yl)benzamide] results in decreased expression of TMEM106B mRNA (PMID 27188386)
- [NOG protein co-treated with Valproic Acid co-treated with the compound co-treated with 4-(5-benzo(1,3)dioxol-5-yl-4-pyridin-2-yl-1H-imidazol-2-yl)benzamide] results in decreased expression of TMEM121B mRNA (PMID 27188386)
- [NOG protein co-treated with Valproic Acid co-treated with the compound co-treated with 4-(5-benzo(1,3)dioxol-5-yl-4-pyridin-2-yl-1H-imidazol-2-yl)benzamide] results in decreased expression of TMEM161B-DT mRNA (PMID 27188386)
- [NOG protein co-treated with Valproic Acid co-treated with the compound co-treated with 4-(5-benzo(1,3)dioxol-5-yl-4-pyridin-2-yl-1H-imidazol-2-yl)benzamide] results in decreased expression of TMEM169 mRNA (PMID 27188386)
- [NOG protein co-treated with Valproic Acid co-treated with the compound co-treated with 4-(5-benzo(1,3)dioxol-5-yl-4-pyridin-2-yl-1H-imidazol-2-yl)benzamide] results in decreased expression of TMEM178A mRNA (PMID 27188386)
- [NOG protein co-treated with Valproic Acid co-treated with the compound co-treated with 4-(5-benzo(1,3)dioxol-5-yl-4-pyridin-2-yl-1H-imidazol-2-yl)benzamide] results in decreased expression of TMEM17 mRNA (PMID 27188386)
- [NOG protein co-treated with Valproic Acid co-treated with the compound co-treated with 4-(5-benzo(1,3)dioxol-5-yl-4-pyridin-2-yl-1H-imidazol-2-yl)benzamide] results in decreased expression of TMEM18 mRNA (PMID 27188386)
- [NOG protein co-treated with Valproic Acid co-treated with the compound co-treated with 4-(5-benzo(1,3)dioxol-5-yl-4-pyridin-2-yl-1H-imidazol-2-yl)benzamide] results in decreased expression of TMEM225B mRNA (PMID 27188386)
- [NOG protein co-treated with Valproic Acid co-treated with the compound co-treated with 4-(5-benzo(1,3)dioxol-5-yl-4-pyridin-2-yl-1H-imidazol-2-yl)benzamide] results in decreased expression of TMEM242 mRNA (PMID 27188386)
- [NOG protein co-treated with Valproic Acid co-treated with the compound co-treated with 4-(5-benzo(1,3)dioxol-5-yl-4-pyridin-2-yl-1H-imidazol-2-yl)benzamide] results in decreased expression of TMEM254 mRNA (PMID 27188386)
- [NOG protein co-treated with Valproic Acid co-treated with the compound co-treated with 4-(5-benzo(1,3)dioxol-5-yl-4-pyridin-2-yl-1H-imidazol-2-yl)benzamide] results in decreased expression of TMEM267 mRNA (PMID 27188386)
- [NOG protein co-treated with Valproic Acid co-treated with the compound co-treated with 4-(5-benzo(1,3)dioxol-5-yl-4-pyridin-2-yl-1H-imidazol-2-yl)benzamide] results in decreased expression of TMEM31 mRNA (PMID 27188386)
- [NOG protein co-treated with Valproic Acid co-treated with the compound co-treated with 4-(5-benzo(1,3)dioxol-5-yl-4-pyridin-2-yl-1H-imidazol-2-yl)benzamide] results in decreased expression of TMEM42 mRNA (PMID 27188386)
- [NOG protein co-treated with Valproic Acid co-treated with the compound co-treated with 4-(5-benzo(1,3)dioxol-5-yl-4-pyridin-2-yl-1H-imidazol-2-yl)benzamide] results in decreased expression of TMEM44 mRNA (PMID 27188386)
- [NOG protein co-treated with Valproic Acid co-treated with the compound co-treated with 4-(5-benzo(1,3)dioxol-5-yl-4-pyridin-2-yl-1H-imidazol-2-yl)benzamide] results in decreased expression of TMEM74 mRNA (PMID 27188386)
- [NOG protein co-treated with Valproic Acid co-treated with the compound co-treated with 4-(5-benzo(1,3)dioxol-5-yl-4-pyridin-2-yl-1H-imidazol-2-yl)benzamide] results in decreased expression of TMEM88 mRNA (PMID 27188386)
- [NOG protein co-treated with Valproic Acid co-treated with the compound co-treated with 4-(5-benzo(1,3)dioxol-5-yl-4-pyridin-2-yl-1H-imidazol-2-yl)benzamide] results in decreased expression of TMEM8B mRNA (PMID 27188386)
- [NOG protein co-treated with Valproic Acid co-treated with the compound co-treated with 4-(5-benzo(1,3)dioxol-5-yl-4-pyridin-2-yl-1H-imidazol-2-yl)benzamide] results in decreased expression of TMEM94 mRNA (PMID 27188386)
- [NOG protein co-treated with Valproic Acid co-treated with the compound co-treated with 4-(5-benzo(1,3)dioxol-5-yl-4-pyridin-2-yl-1H-imidazol-2-yl)benzamide] results in decreased expression of TMLHE mRNA (PMID 27188386)
- [NOG protein co-treated with Valproic Acid co-treated with the compound co-treated with 4-(5-benzo(1,3)dioxol-5-yl-4-pyridin-2-yl-1H-imidazol-2-yl)benzamide] results in decreased expression of TMPO-AS1 mRNA (PMID 27188386)
- [NOG protein co-treated with Valproic Acid co-treated with the compound co-treated with 4-(5-benzo(1,3)dioxol-5-yl-4-pyridin-2-yl-1H-imidazol-2-yl)benzamide] results in decreased expression of TMTC1 mRNA (PMID 27188386)
- [NOG protein co-treated with Valproic Acid co-treated with the compound co-treated with 4-(5-benzo(1,3)dioxol-5-yl-4-pyridin-2-yl-1H-imidazol-2-yl)benzamide] results in decreased expression of TMTC4 mRNA (PMID 27188386)
- [NOG protein co-treated with Valproic Acid co-treated with the compound co-treated with 4-(5-benzo(1,3)dioxol-5-yl-4-pyridin-2-yl-1H-imidazol-2-yl)benzamide] results in decreased expression of TMX3 mRNA (PMID 27188386)
- [NOG protein co-treated with Valproic Acid co-treated with the compound co-treated with 4-(5-benzo(1,3)dioxol-5-yl-4-pyridin-2-yl-1H-imidazol-2-yl)benzamide] results in decreased expression of TNFRSF25 mRNA (PMID 27188386)
- [NOG protein co-treated with Valproic Acid co-treated with the compound co-treated with 4-(5-benzo(1,3)dioxol-5-yl-4-pyridin-2-yl-1H-imidazol-2-yl)benzamide] results in decreased expression of TNFSF4 mRNA (PMID 27188386)
- [NOG protein co-treated with Valproic Acid co-treated with the compound co-treated with 4-(5-benzo(1,3)dioxol-5-yl-4-pyridin-2-yl-1H-imidazol-2-yl)benzamide] results in decreased expression of TNKS mRNA (PMID 27188386)
- [NOG protein co-treated with Valproic Acid co-treated with the compound co-treated with 4-(5-benzo(1,3)dioxol-5-yl-4-pyridin-2-yl-1H-imidazol-2-yl)benzamide] results in decreased expression of TNRC6B mRNA (PMID 27188386)
- [NOG protein co-treated with Valproic Acid co-treated with the compound co-treated with 4-(5-benzo(1,3)dioxol-5-yl-4-pyridin-2-yl-1H-imidazol-2-yl)benzamide] results in decreased expression of TNRC6C mRNA (PMID 27188386)
- [NOG protein co-treated with Valproic Acid co-treated with the compound co-treated with 4-(5-benzo(1,3)dioxol-5-yl-4-pyridin-2-yl-1H-imidazol-2-yl)benzamide] results in decreased expression of TOB1-AS1 mRNA (PMID 27188386)
- [NOG protein co-treated with Valproic Acid co-treated with the compound co-treated with 4-(5-benzo(1,3)dioxol-5-yl-4-pyridin-2-yl-1H-imidazol-2-yl)benzamide] results in decreased expression of TOM1L1 mRNA (PMID 27188386)
- [NOG protein co-treated with Valproic Acid co-treated with the compound co-treated with 4-(5-benzo(1,3)dioxol-5-yl-4-pyridin-2-yl-1H-imidazol-2-yl)benzamide] results in decreased expression of TOP2B mRNA (PMID 27188386)
- [NOG protein co-treated with Valproic Acid co-treated with the compound co-treated with 4-(5-benzo(1,3)dioxol-5-yl-4-pyridin-2-yl-1H-imidazol-2-yl)benzamide] results in decreased expression of TOX3 mRNA (PMID 27188386)
- [NOG protein co-treated with Valproic Acid co-treated with the compound co-treated with 4-(5-benzo(1,3)dioxol-5-yl-4-pyridin-2-yl-1H-imidazol-2-yl)benzamide] results in decreased expression of TPBG mRNA (PMID 27188386)
- [NOG protein co-treated with Valproic Acid co-treated with the compound co-treated with 4-(5-benzo(1,3)dioxol-5-yl-4-pyridin-2-yl-1H-imidazol-2-yl)benzamide] results in decreased expression of TPD52 mRNA (PMID 27188386)
- [NOG protein co-treated with Valproic Acid co-treated with the compound co-treated with 4-(5-benzo(1,3)dioxol-5-yl-4-pyridin-2-yl-1H-imidazol-2-yl)benzamide] results in decreased expression of TPRA1 mRNA (PMID 27188386)
- [NOG protein co-treated with Valproic Acid co-treated with the compound co-treated with 4-(5-benzo(1,3)dioxol-5-yl-4-pyridin-2-yl-1H-imidazol-2-yl)benzamide] results in decreased expression of TPT1-AS1 mRNA (PMID 27188386)
- [NOG protein co-treated with Valproic Acid co-treated with the compound co-treated with 4-(5-benzo(1,3)dioxol-5-yl-4-pyridin-2-yl-1H-imidazol-2-yl)benzamide] results in decreased expression of TRAF3IP2-AS1 mRNA (PMID 27188386)
- [NOG protein co-treated with Valproic Acid co-treated with the compound co-treated with 4-(5-benzo(1,3)dioxol-5-yl-4-pyridin-2-yl-1H-imidazol-2-yl)benzamide] results in decreased expression of TRAPPC11 mRNA (PMID 27188386)
- [NOG protein co-treated with Valproic Acid co-treated with the compound co-treated with 4-(5-benzo(1,3)dioxol-5-yl-4-pyridin-2-yl-1H-imidazol-2-yl)benzamide] results in decreased expression of TRERF1 mRNA (PMID 27188386)
- [NOG protein co-treated with Valproic Acid co-treated with the compound co-treated with 4-(5-benzo(1,3)dioxol-5-yl-4-pyridin-2-yl-1H-imidazol-2-yl)benzamide] results in decreased expression of TRIB1 mRNA (PMID 27188386)
- [NOG protein co-treated with Valproic Acid co-treated with the compound co-treated with 4-(5-benzo(1,3)dioxol-5-yl-4-pyridin-2-yl-1H-imidazol-2-yl)benzamide] results in decreased expression of TRIB2 mRNA (PMID 27188386)
- [NOG protein co-treated with Valproic Acid co-treated with the compound co-treated with 4-(5-benzo(1,3)dioxol-5-yl-4-pyridin-2-yl-1H-imidazol-2-yl)benzamide] results in decreased expression of TRIM23 mRNA (PMID 27188386)
- [NOG protein co-treated with Valproic Acid co-treated with the compound co-treated with 4-(5-benzo(1,3)dioxol-5-yl-4-pyridin-2-yl-1H-imidazol-2-yl)benzamide] results in decreased expression of TRIM24 mRNA (PMID 27188386)
- [NOG protein co-treated with Valproic Acid co-treated with the compound co-treated with 4-(5-benzo(1,3)dioxol-5-yl-4-pyridin-2-yl-1H-imidazol-2-yl)benzamide] results in decreased expression of TRIM33 mRNA (PMID 27188386)
- [NOG protein co-treated with Valproic Acid co-treated with the compound co-treated with 4-(5-benzo(1,3)dioxol-5-yl-4-pyridin-2-yl-1H-imidazol-2-yl)benzamide] results in decreased expression of TRIM73 mRNA (PMID 27188386)
- [NOG protein co-treated with Valproic Acid co-treated with the compound co-treated with 4-(5-benzo(1,3)dioxol-5-yl-4-pyridin-2-yl-1H-imidazol-2-yl)benzamide] results in decreased expression of TRIM8 mRNA (PMID 27188386)
- [NOG protein co-treated with Valproic Acid co-treated with the compound co-treated with 4-(5-benzo(1,3)dioxol-5-yl-4-pyridin-2-yl-1H-imidazol-2-yl)benzamide] results in decreased expression of TRMT10B mRNA (PMID 27188386)
- [NOG protein co-treated with Valproic Acid co-treated with the compound co-treated with 4-(5-benzo(1,3)dioxol-5-yl-4-pyridin-2-yl-1H-imidazol-2-yl)benzamide] results in decreased expression of TRMT11 mRNA (PMID 27188386)
- [NOG protein co-treated with Valproic Acid co-treated with the compound co-treated with 4-(5-benzo(1,3)dioxol-5-yl-4-pyridin-2-yl-1H-imidazol-2-yl)benzamide] results in decreased expression of TROAP mRNA (PMID 27188386)
- [NOG protein co-treated with Valproic Acid co-treated with the compound co-treated with 4-(5-benzo(1,3)dioxol-5-yl-4-pyridin-2-yl-1H-imidazol-2-yl)benzamide] results in decreased expression of TRPM3 mRNA (PMID 27188386)
- [NOG protein co-treated with Valproic Acid co-treated with the compound co-treated with 4-(5-benzo(1,3)dioxol-5-yl-4-pyridin-2-yl-1H-imidazol-2-yl)benzamide] results in decreased expression of TRPM8 mRNA (PMID 27188386)
- [NOG protein co-treated with Valproic Acid co-treated with the compound co-treated with 4-(5-benzo(1,3)dioxol-5-yl-4-pyridin-2-yl-1H-imidazol-2-yl)benzamide] results in decreased expression of TRPV1 mRNA (PMID 27188386)
- [NOG protein co-treated with Valproic Acid co-treated with the compound co-treated with 4-(5-benzo(1,3)dioxol-5-yl-4-pyridin-2-yl-1H-imidazol-2-yl)benzamide] results in decreased expression of TSC22D1-AS1 mRNA (PMID 27188386)
- [NOG protein co-treated with Valproic Acid co-treated with the compound co-treated with 4-(5-benzo(1,3)dioxol-5-yl-4-pyridin-2-yl-1H-imidazol-2-yl)benzamide] results in decreased expression of TSC22D1 mRNA (PMID 27188386)
- [NOG protein co-treated with Valproic Acid co-treated with the compound co-treated with 4-(5-benzo(1,3)dioxol-5-yl-4-pyridin-2-yl-1H-imidazol-2-yl)benzamide] results in decreased expression of TSPAN11 mRNA (PMID 27188386)
- [NOG protein co-treated with Valproic Acid co-treated with the compound co-treated with 4-(5-benzo(1,3)dioxol-5-yl-4-pyridin-2-yl-1H-imidazol-2-yl)benzamide] results in decreased expression of TSPAN18 mRNA (PMID 27188386)
- [NOG protein co-treated with Valproic Acid co-treated with the compound co-treated with 4-(5-benzo(1,3)dioxol-5-yl-4-pyridin-2-yl-1H-imidazol-2-yl)benzamide] results in decreased expression of TSPAN5 mRNA (PMID 27188386)
- [NOG protein co-treated with Valproic Acid co-treated with the compound co-treated with 4-(5-benzo(1,3)dioxol-5-yl-4-pyridin-2-yl-1H-imidazol-2-yl)benzamide] results in decreased expression of TSPOAP1-AS1 mRNA (PMID 27188386)
- [NOG protein co-treated with Valproic Acid co-treated with the compound co-treated with 4-(5-benzo(1,3)dioxol-5-yl-4-pyridin-2-yl-1H-imidazol-2-yl)benzamide] results in decreased expression of TSPOAP1 mRNA (PMID 27188386)
- [NOG protein co-treated with Valproic Acid co-treated with the compound co-treated with 4-(5-benzo(1,3)dioxol-5-yl-4-pyridin-2-yl-1H-imidazol-2-yl)benzamide] results in decreased expression of TTBK2 mRNA (PMID 27188386)
- [NOG protein co-treated with Valproic Acid co-treated with the compound co-treated with 4-(5-benzo(1,3)dioxol-5-yl-4-pyridin-2-yl-1H-imidazol-2-yl)benzamide] results in decreased expression of TTC17 mRNA (PMID 27188386)
- [NOG protein co-treated with Valproic Acid co-treated with the compound co-treated with 4-(5-benzo(1,3)dioxol-5-yl-4-pyridin-2-yl-1H-imidazol-2-yl)benzamide] results in decreased expression of TTC23 mRNA (PMID 27188386)
- [NOG protein co-treated with Valproic Acid co-treated with the compound co-treated with 4-(5-benzo(1,3)dioxol-5-yl-4-pyridin-2-yl-1H-imidazol-2-yl)benzamide] results in decreased expression of TTC28-AS1 mRNA (PMID 27188386)
- [NOG protein co-treated with Valproic Acid co-treated with the compound co-treated with 4-(5-benzo(1,3)dioxol-5-yl-4-pyridin-2-yl-1H-imidazol-2-yl)benzamide] results in decreased expression of TTC28 mRNA (PMID 27188386)
- [NOG protein co-treated with Valproic Acid co-treated with the compound co-treated with 4-(5-benzo(1,3)dioxol-5-yl-4-pyridin-2-yl-1H-imidazol-2-yl)benzamide] results in decreased expression of TTC31 mRNA (PMID 27188386)
- [NOG protein co-treated with Valproic Acid co-treated with the compound co-treated with 4-(5-benzo(1,3)dioxol-5-yl-4-pyridin-2-yl-1H-imidazol-2-yl)benzamide] results in decreased expression of TTC32 mRNA (PMID 27188386)
- [NOG protein co-treated with Valproic Acid co-treated with the compound co-treated with 4-(5-benzo(1,3)dioxol-5-yl-4-pyridin-2-yl-1H-imidazol-2-yl)benzamide] results in decreased expression of TTLL6 mRNA (PMID 27188386)
- [NOG protein co-treated with Valproic Acid co-treated with the compound co-treated with 4-(5-benzo(1,3)dioxol-5-yl-4-pyridin-2-yl-1H-imidazol-2-yl)benzamide] results in decreased expression of TTYH1 mRNA (PMID 27188386)
- [NOG protein co-treated with Valproic Acid co-treated with the compound co-treated with 4-(5-benzo(1,3)dioxol-5-yl-4-pyridin-2-yl-1H-imidazol-2-yl)benzamide] results in decreased expression of TUBA3FP mRNA (PMID 27188386)
- [NOG protein co-treated with Valproic Acid co-treated with the compound co-treated with 4-(5-benzo(1,3)dioxol-5-yl-4-pyridin-2-yl-1H-imidazol-2-yl)benzamide] results in decreased expression of TUBGCP3 mRNA (PMID 27188386)
- [NOG protein co-treated with Valproic Acid co-treated with the compound co-treated with 4-(5-benzo(1,3)dioxol-5-yl-4-pyridin-2-yl-1H-imidazol-2-yl)benzamide] results in decreased expression of TUBGCP6 mRNA (PMID 27188386)
- [NOG protein co-treated with Valproic Acid co-treated with the compound co-treated with 4-(5-benzo(1,3)dioxol-5-yl-4-pyridin-2-yl-1H-imidazol-2-yl)benzamide] results in decreased expression of TUT4 mRNA (PMID 27188386)
- [NOG protein co-treated with Valproic Acid co-treated with the compound co-treated with 4-(5-benzo(1,3)dioxol-5-yl-4-pyridin-2-yl-1H-imidazol-2-yl)benzamide] results in decreased expression of TVP23A mRNA (PMID 27188386)
- [NOG protein co-treated with Valproic Acid co-treated with the compound co-treated with 4-(5-benzo(1,3)dioxol-5-yl-4-pyridin-2-yl-1H-imidazol-2-yl)benzamide] results in decreased expression of TXNDC15 mRNA (PMID 27188386)
- [NOG protein co-treated with Valproic Acid co-treated with the compound co-treated with 4-(5-benzo(1,3)dioxol-5-yl-4-pyridin-2-yl-1H-imidazol-2-yl)benzamide] results in decreased expression of TYSND1 mRNA (PMID 27188386)
- [NOG protein co-treated with Valproic Acid co-treated with the compound co-treated with 4-(5-benzo(1,3)dioxol-5-yl-4-pyridin-2-yl-1H-imidazol-2-yl)benzamide] results in decreased expression of TYW5 mRNA (PMID 27188386)
- [NOG protein co-treated with Valproic Acid co-treated with the compound co-treated with 4-(5-benzo(1,3)dioxol-5-yl-4-pyridin-2-yl-1H-imidazol-2-yl)benzamide] results in decreased expression of UBE2E1 mRNA (PMID 27188386)
- [NOG protein co-treated with Valproic Acid co-treated with the compound co-treated with 4-(5-benzo(1,3)dioxol-5-yl-4-pyridin-2-yl-1H-imidazol-2-yl)benzamide] results in decreased expression of UBE2H mRNA (PMID 27188386)
- [NOG protein co-treated with Valproic Acid co-treated with the compound co-treated with 4-(5-benzo(1,3)dioxol-5-yl-4-pyridin-2-yl-1H-imidazol-2-yl)benzamide] results in decreased expression of UBE2L3 mRNA (PMID 27188386)
- [NOG protein co-treated with Valproic Acid co-treated with the compound co-treated with 4-(5-benzo(1,3)dioxol-5-yl-4-pyridin-2-yl-1H-imidazol-2-yl)benzamide] results in decreased expression of UBE2R2 mRNA (PMID 27188386)
- [NOG protein co-treated with Valproic Acid co-treated with the compound co-treated with 4-(5-benzo(1,3)dioxol-5-yl-4-pyridin-2-yl-1H-imidazol-2-yl)benzamide] results in decreased expression of UBE2W mRNA (PMID 27188386)
- [NOG protein co-treated with Valproic Acid co-treated with the compound co-treated with 4-(5-benzo(1,3)dioxol-5-yl-4-pyridin-2-yl-1H-imidazol-2-yl)benzamide] results in decreased expression of UBE3D mRNA (PMID 27188386)
- [NOG protein co-treated with Valproic Acid co-treated with the compound co-treated with 4-(5-benzo(1,3)dioxol-5-yl-4-pyridin-2-yl-1H-imidazol-2-yl)benzamide] results in decreased expression of UBN2 mRNA (PMID 27188386)
- [NOG protein co-treated with Valproic Acid co-treated with the compound co-treated with 4-(5-benzo(1,3)dioxol-5-yl-4-pyridin-2-yl-1H-imidazol-2-yl)benzamide] results in decreased expression of UGDH mRNA (PMID 27188386)
- [NOG protein co-treated with Valproic Acid co-treated with the compound co-treated with 4-(5-benzo(1,3)dioxol-5-yl-4-pyridin-2-yl-1H-imidazol-2-yl)benzamide] results in decreased expression of ULK2 mRNA (PMID 27188386)
- [NOG protein co-treated with Valproic Acid co-treated with the compound co-treated with 4-(5-benzo(1,3)dioxol-5-yl-4-pyridin-2-yl-1H-imidazol-2-yl)benzamide] results in decreased expression of UNC119 mRNA (PMID 27188386)
- [NOG protein co-treated with Valproic Acid co-treated with the compound co-treated with 4-(5-benzo(1,3)dioxol-5-yl-4-pyridin-2-yl-1H-imidazol-2-yl)benzamide] results in decreased expression of UNC5D mRNA (PMID 27188386)
- [NOG protein co-treated with Valproic Acid co-treated with the compound co-treated with 4-(5-benzo(1,3)dioxol-5-yl-4-pyridin-2-yl-1H-imidazol-2-yl)benzamide] results in decreased expression of UNKL mRNA (PMID 27188386)
- [NOG protein co-treated with Valproic Acid co-treated with the compound co-treated with 4-(5-benzo(1,3)dioxol-5-yl-4-pyridin-2-yl-1H-imidazol-2-yl)benzamide] results in decreased expression of UNK mRNA (PMID 27188386)
- [NOG protein co-treated with Valproic Acid co-treated with the compound co-treated with 4-(5-benzo(1,3)dioxol-5-yl-4-pyridin-2-yl-1H-imidazol-2-yl)benzamide] results in decreased expression of UPF3A mRNA (PMID 27188386)
- [NOG protein co-treated with Valproic Acid co-treated with the compound co-treated with 4-(5-benzo(1,3)dioxol-5-yl-4-pyridin-2-yl-1H-imidazol-2-yl)benzamide] results in decreased expression of UQCC1 mRNA (PMID 27188386)
- [NOG protein co-treated with Valproic Acid co-treated with the compound co-treated with 4-(5-benzo(1,3)dioxol-5-yl-4-pyridin-2-yl-1H-imidazol-2-yl)benzamide] results in decreased expression of UQCC2 mRNA (PMID 27188386)

Compound: dorsomorphin (MeSH C516138)
